all-trans-4-hydroxyretinol (cpd37393) in ModelSEED biochemistry

formula C20H30O2, charge 0; SMILES CC1=C(/C=C/C(C)=C/C=C/C(C)=C/CO)C(C)(C)CCC1O; InChIKey IOELQUUUYMBPSA-RMWYGNQTSA-N

Synonyms: 4-hydroxy-all-trans-retinol; 4-hydroxyretinol

ChEBI 132259

Formed in:
- O2 + 2 H+ + Retinol + 2 Reduced adrenodoxin <=> H2O + 2 Oxidized adrenodoxin + all-trans-4-hydroxyretinol (rxn52932)
Consumed in:
- NAD + all-trans-4-hydroxyretinol <=> NADH + H+ + all-trans-4-hydroxyretinal (rxn53993)